Caption: asm-3 functions downstream of daf-2, acting either in parallel to age-1/aap-1 (A) or working together with age-1/aap-1 (B), leading to activation of pdk-1 and akt-1, and then suppression of daf-16.
Paper: ASM-3 Acid Sphingomyelinase Functions as a Positive Regulator of the DAF-2/AGE-1 Signaling Pathway and Serves as a Novel Anti-Aging Target. Yongsoon Kim, et al. PLoS One. 2012;7(9):e45890. PMC3457945, F7
Pathway figure: ASM-3 Acid Sphingomyelinase Functions as a Positive Regulator of the DAF-2/AGE-1 Signaling Pathway and Serves as a Novel Anti-Aging Target
